# Butyryl-[acp]
KEGG compound C05745
Also called: Butyryl-[acyl-carrier protein]; Butanoyl-[acp]

Properties:
Formula: C4H7OSR

Reactions:
Butyryl-[acp] + NAD+ <=> But-2-enoyl-[acyl-carrier protein] + NADH + H+ (R04429, EC 1.3.1.9, 2.3.1.-)
Butyryl-[acp] + NADP+ <=> But-2-enoyl-[acyl-carrier protein] + NADPH + H+ (R04430, EC 1.3.1.10, 1.3.1.104)
Butyryl-[acp] + Malonyl-[acyl-carrier protein] <=> 3-Oxohexanoyl-[acp] + CO2 + Acyl-carrier protein (R04952, EC 2.3.1.179, 2.3.1.41)
Butyryl-[acp] + S-Adenosyl-L-methionine <=> Acyl-carrier protein + 5'-Methylthioadenosine + N-Butyryl-L-homoserine lactone (R08939, EC 2.3.1.184)

Pathways:
Fatty acid biosynthesis (map00061)
Metabolic pathways (map01100)
Fatty acid metabolism (map01212)

Modules:
Fatty acid biosynthesis, elongation (M00083)

Classification:
Lipids > FA  Fatty acyls > FA07 Fatty esters > FA0706 Fatty acyl ACPs

Comment:
Generic compound in reaction hierarchy

Cross-references:
PubChem: 8040
LIPIDMAPS: LMFA07060004
